microRNA: rno-miR-9a-3p
Species: Rattus norvegicus
Database: miRTarBase
Content: experimentally tested microRNA to target interactions; genes are those of the organism named

Repressed targets with strong evidence (1):
- Abcc8 (ATP binding cassette subfamily C member 8): Luciferase reporter assay, Western blot; PMID 25354529
